Isoniazid
Cavia porcellus, Comparative Toxicogenomics Database, MeSH D007538

Isoniazid results in increased expression of protein:
- SORD (PMID 7401618)
